SLC60A1 (major facilitator superfamily domain containing 4)
Signalling relations curated in SPIKE. Organism: Homo sapiens.

- Upstream: CREB1 activates (+) SLC60A1 by transcription regulation. CREB1 TF target genes [Sherman 2010, PMID 20864035]